1,4-dihydroxy-2-naphthoate biosynthesis in Mycobacterium avium (strain 104)

Class: Quinol/quinone metabolism

Sub-pathway: 1,4-dihydroxy-2-naphthoate from chorismate
Step 2 of 7: 2-succinyl-5-enolpyruvyl-6-hydroxy-3-cyclohexene-1-carboxylate synthase, gene menD (MAV_4588), UniProt A0QLC9, EC 2.2.1.9
  isochorismate + 2-oxoglutarate + H(+) = 5-enolpyruvoyl-6-hydroxy-2-succinyl-cyclohex-3-ene-1-carboxylate + CO2 [RHEA:25593]
  Cofactors: Mg(2+), Mn(2+), thiamine diphosphate
  Evidence for the pathway: by sequence model
